2,6-dichlorobiphenyl
Homo sapiens, Comparative Toxicogenomics Database, MeSH C029908

Interactions in context:
- 2,6-dichlorobiphenyl inhibits the reaction [Metribolone results in increased activity of AR protein] (PMID 18324785)
